Drug group: Dopamine D2-receptor agonist
KEGG drug group DG01468

[Class]
Neuropsychiatric agent
DG01472  Dopamine agonist

[Members]
Dihydroergotamine
D07837  Dihydroergotamine (INN)
D02211  Dihydroergotamine mesylate (USP); Dihydroergotamine mesilate (JP19)  <US>
D07838  Dihydroergotamine tartrate
Ergotamine
D07906  Ergotamine (INN)
D00679  Ergotamine tartrate (JP19/USP)  <US>
Lisuride
D08132  Lisuride (INN)
D01462  Lisuride maleate (JAN)
Bromocriptine
D03165  Bromocriptine (USAN/INN)
D00780  Bromocriptine mesylate (USP); Bromocriptine mesilate (JP19)  <JP/US>
Ropinirole
D08489  Ropinirole (USAN/INN)
D00784  Ropinirole hydrochloride (JAN/USP)  <JP/US>
D00987  Cabergoline (JP19/USP/INN)  <JP/US>
D05768  Rotigotine (JAN/USAN/INN)  <JP/US>
D04820  Lurasidone hydrochloride (JAN/USAN)  <JP/US>
Quinagolide
D07217  Quinagolide (INN/BAN)
D08457  Quinagolide hydrochloride (BAN)
D01348  Terguride (JAN/INN)
Lergotrile
D04693  Lergotrile (USAN/INN)
D04694  Lergotrile mesylate (USAN)
Talipexole
D08558  Talipexole (INN)
D01505  Talipexole hydrochloride (JAN)
D05677  Quinelorane hydrochloride (USAN)
D05832  Sibenadet hydrochloride (USAN)
